terpin
Rattus norvegicus, Comparative Toxicogenomics Database, MeSH C005804

Effects on cell and tissue processes:
- [[Tobacco Smoke Pollution co-treated with Menthol] results in increased xenobiotic metabolic process] which results in increased abundance of terpin, in Plasma (PMID 27818348)
